Permethrin (USAN/INN)
KEGG drug D05443
Also called: Elimite (TN)

Properties
- Formula: C21H20Cl2O3
- Exact mass: 390.0790
- Mol weight: 391.28

Efficacy
- Insecticide, Ectoparasiticide

Diseases
- Scabies

Classification
- Anatomical Therapeutic Chemical (ATC) classification > P ANTIPARASITIC PRODUCTS, INSECTICIDES AND REPELLENTS > P03 ECTOPARASITICIDES, INCL. SCABICIDES, INSECTICIDES AND REPELLENTS > P03A ECTOPARASITICIDES, INCL. SCABICIDES > P03AC Pyrethrines, incl. synthetic compounds > P03AC04 Permethrin
- USP drug classification > Dermatological Agents > Pediculicides/Scabicides > Permethrin
- Classification of Japanese OTC drugs > Agents for sanitation > 82 Pesticides
- Risk category of Japanese OTC drugs > Second-class OTC drugs > Not used for human > Insecticides
- Rx-to-OTC switch list in the USA [br08315.html]

Comment
- Pyrethroid (pyrethrin derivative)
- Same as: C14388
- ATC code: P03AC04
- Product: D05443<US>

Cross-references
- CAS: 52645-53-1
- PubChem: 47207113
- ChEBI: 34911
- LigandBox: D05443
- J-GLOBAL: J10.127C
